Organism: Homo sapiens

Receptors in cell-cell communication lists:
1. ITGA2B (Integrin alpha-IIb): listed by CellTalkDB, Cellinker (via LIANA), ConnectomeDB2025, LIANA consensus, LRdb, NicheNet v2, OmniPath ligrecextra, Ramilowski 2015, connectomeDB2020, iTALK; secreted ligand; inferred from the human pair; literature supported; PMID 2018974, 15031111, 23551977, 26631735
2. ITGA5 (Integrin alpha-5): listed by CellTalkDB, LIANA consensus, LRdb, NicheNet v2, OmniPath ligrecextra, Ramilowski 2015, connectomeDB2020, iTALK; secreted ligand; literature supported; PMID 26198319, 32196115, 15031111
3. ITGAM (Integrin alpha-M): listed by CellTalkDB, LIANA consensus, LRdb, NicheNet v2, OmniPath ligrecextra, Ramilowski 2015, connectomeDB2020, iTALK; secreted ligand; literature supported; PMID 16601240
4. ITGAV (Integrin alpha-V): listed by CellTalkDB, ConnectomeDB2025, LRdb, NicheNet v2, OmniPath ligrecextra, Ramilowski 2015, connectomeDB2020, iTALK; secreted ligand; inferred from the human pair; literature supported; PMID 15031111
5. ITGB1 (Integrin beta-1): listed by CellTalkDB, LIANA consensus, LRdb, NicheNet v2, OmniPath ligrecextra, Ramilowski 2015, connectomeDB2020, iTALK; secreted ligand; literature supported; PMID 15031111
6. ITGB2 (Integrin beta-2): listed by CellTalkDB, LRdb, NicheNet v2, OmniPath ligrecextra, Ramilowski 2015, connectomeDB2020, iTALK; secreted ligand; literature supported; PMID 16601240
7. ITGB3 (Integrin beta-3): listed by CellTalkDB, Cellinker (via LIANA), ConnectomeDB2025, LIANA consensus, LRdb, NicheNet v2, OmniPath ligrecextra; PMID 32196115, 15031111, 2018974, 23551977, 26631735
8. TLR4 (Toll-like receptor 4): listed by CellTalkDB, ConnectomeDB2025, LIANA consensus, LRdb, NicheNet v2, OmniPath ligrecextra, connectomeDB2020; secreted ligand; PMID 32196115, 24661950
9. CDH5 (Cadherin-5): listed by Cellinker (via LIANA), ConnectomeDB2025, LIANA consensus, NicheNet v2; PMID 19413351
10. VCAM1 (Vascular cell adhesion protein 1): listed by Cellinker (via LIANA)

Ligand: FGB
Protein name: Fibrinogen beta chain